LMTK2 (lemur tail kinase 2)
Homo sapiens, PhosphoSitePlus regulatory sites

Protein type: EC 2.7.11.1; KINASE; Kinase, protein; Membrane protein, integral; Membrane protein, multi-pass; Protein kinase, Ser/Thr (non-receptor); Protein kinase, TK; Protein kinase, tyrosine (receptor)
UniProt: Q8IWU2

Modified sites with a known effect (1):
- S1450 phosphorylation: LQTSKYFsPPPPARS | function: enzymatic activity, induced | PMID 22220831
